# Lipid-A-disaccharide synthase (gene LPXB, UniProt A0Q7X9, HMDBP13829)

Organism: Francisella tularensis subsp. novicida U112
EC: 2.4.1.182
Specific function: Condensation of UDP-2,3-diacylglucosamine and 2,3-diacylglucosamine-1-phosphate to form lipid A disaccharide, a precursor of lipid A, a phosphorylated glycolipid that anchors the lipopolysaccharide to the outer membrane of the cell.
Domains: LpxB (PF02684)

## Pathways
lipid IV(A) biosynthesis; Lipopolysaccharide biosynthesis (map00540)

## Associated metabolites
Lipopolysaccharide

## Gene Ontology
Biological process: lipid A biosynthetic process
Molecular function: lipid-A-disaccharide synthase activity

## References
PMID 17550600